Subunit: VAMP8
Organism: Homo sapiens

Complexes listed under this subunit:
- STX11-VAMP8 SNARE complex: STX11, STXBP2, VAMP8 [SIGNOR]
- SNARE complex (Stx4, Vamp8, Snap23): SNAP23, STX4, VAMP8 [Compleat; PMID 15363411]
- SNARE complex (Vti1b, Stx7, Stx8, Vamp8): STX7, STX12, VAMP8, VTI1B, STX8 [Compleat; PMID 15640147]
- SNARE complex (VAMP3, VAMP4, VAMP8, STX6): STX6, VAMP4, VAMP3, VAMP8 [CORUM, Compleat; PMID 11839770]
- SNARE complex (STX4, VAMP8, VAMP3, SNAP23): SNAP23, STX4, VAMP3, VAMP8 [CORUM, Compleat; PMID 12130530]
- SNARE complex: SNAP23, VAMP4, STX11, VAMP1, STX2, SNAP25, STX1B, VAMP2, STX4, STX3, VAMP3, STX1A, STX19, VAMP8 [Compleat; PMID 10048921]
- SNARE complex (Stx4, Stx6, Stx7, Vamp3, Vamp7, Vamp8, Vti1b): STX7, STX6, VAMP1, VAMP7, STX4, VAMP3, STX12, VAMP8, VTI1B [Compleat; PMID 11278762]
- SNARE complex STX17-SNAP47-VAMP8: STX17, SNAP47, VAMP8 [ComplexPortal; PMID 38534345, 30655294, 23217709, 25686604, 29790818, 37848589, 14755292, 38182888]
- STX17-VAMP8 SNARE complex: SNAP29 x2, STX17, VAMP8 [ComplexPortal, PDB, SIGNOR; PMID 38534345, 32817423, 23217709, 25686604, 29790818, 37848589, 14755292; PDB:7BV6, PDB:4WY4, PDB:7bv6, PDB:4wy4]